Regulon: ManR2 regulon
Organism: Shewanella amazonensis SB2B
Source: RegPrecise 3
Regulator type: Transcription factor
Regulation mode: repressor
Size: 17 genes in 3 operons
Method: comparative genomics reconstruction; positions are relative to the first gene's start codon
Biological process: Mannose utilization; Mannosides utilization
Effector: Mannose
Regulator family: LacI
Regulator locus tag: Sama_0294
Regulog: ManR2 - Shewanellaceae

Regulated operons:
Operon mnnA3-manP2-manK2-manI2-mnnA4-mnnA5
  Sites: AGATGTAATCGATTCCATAA at -184 (score 6.3); AAATGTAATCGATTACAGTG at -90 (score 6.7)
  mnnA3 (Sama_0293): Alpha-1,2-mannosidase
  manP2 (Sama_0292): Predicted mannose transporter, GGP family
  manK2 (Sama_0291): Fructokinase in mannoside utilization gene cluster (EC 2.7.1.4)
  manI2 (Sama_0290): D-mannose isomerase (EC 5.3.1.7)
  mnnA4 (Sama_0289): Alpha-1,2-mannosidase
  mnnA5 (Sama_0288): Alpha-1,2-mannosidase
Operon manR2
  Sites: CACTGTAATCGATTACATTT at -220 (score 6.7); TTATGGAATCGATTACATCT at -126 (score 6.3)
  manR2 (Sama_0294): Transcriptional regulator of mannoside utilization, variant 2, LacI family
Operon omp(Man)-mnnA6-mnnA7-nagK2-Sama_0299-ATL-Sama_0301-mnnB-manP3-mnnA8
  Site: CAATGTAATCGATTACATTA at -149 (score 6.8)
  omp(Man) (Sama_0295): Mannosides-regulated TonB-dependent outer membrane receptor
  mnnA6 (Sama_0296): Alpha-1,2-mannosidase
  mnnA7 (Sama_0297): Endo-alpha-mannosidase
  nagK2 (Sama_0298): N-acetylglucosamine kinase of eukaryotic type (EC 2.7.1.59)
  Sama_0299: L-asparaginase (EC 3.5.1.1)
  ATL (Sama_0300): Endo-beta-N-acetylglucosaminidase (EC 3.2.1.96)
  Sama_0301: Cytoplasmic copper homeostasis protein cutC
  mnnB (Sama_0302): Beta-mannosidase (EC 3.2.1.25)
  manP3 (Sama_0303): Predicted sodium-dependent mannose transporter
  mnnA8 (Sama_0304): Alpha-1,2-mannosidase
